PABIR2 (Homo sapiens): relations recorded in Comparative Toxicogenomics Database
This database curates links between chemicals and genes. Its gene-to-gene pairs are inferred by rule, often only because both genes are linked to the same chemical, so the cited papers may not show a direct effect.

PABIR2 has its expression controlled by NOG [PMID 27188386].
PABIR2 is affected by 2,3,7,8-tetrachlorodibenzodioxine [PMID 21570461, 22574217]; FR900359 [PMID 37730182]; N(alpha)-methyl-L-tryptophan [PMID 31054353]; aflatoxin B1 [PMID 20106945]; alpha phellandrene [PMID 25075043]; benzo[a]pyrene [PMID 27901495]; bisphenol A [PMID 25047013, 33296240]; cadmium atom [PMID 21297354, 24376830]; caffeine [PMID 35688186]; copper(II) sulfate [PMID 19549813]; coumarin [PMID 35688186]; coumestrol [PMID 19167446]; dorsomorphin [PMID 27188386]; hydrogen peroxide [PMID 18951874]; methyl methanesulfonate [PMID 23649840]; methylmercury chloride [PMID 28001369]; paracetamol [PMID 22230336, 33387578]; phenylmercury acetate [PMID 26272509, 27188386]; quercetin [PMID 21632981]; sunitinib [PMID 31533062]; testosterone [PMID 33359661]; valproic acid [PMID 23179753, 25064622, 28001369, 29154799].